A drug

Properties
  Formula: C21H25ClO5
  Exact mass: 392.1391
  Mol weight: 392.87

Efficacy
  Antiasthmatic, Glucocorticoid receptor agonist

Targets
  NR3C1 (GR)

Pathways of the targets
  Neuroactive ligand-receptor interaction (hsa04080)

Class
  Anti-inflammatory
  DG01955  Corticosteroid
  DG02068  Glucocorticoid

This drug is Cloprednol (USAN/INN).
KEGG drug D03561
Also called: Cloradryn (TN)

Classification
  Anatomical Therapeutic Chemical (ATC) classification > H SYSTEMIC HORMONAL PREPARATIONS, EXCL. SEX HORMONES AND INSULINS > H02 CORTICOSTEROIDS FOR SYSTEMIC USE > H02A CORTICOSTEROIDS FOR SYSTEMIC USE, PLAIN > H02AB Glucocorticoids > H02AB14 Cloprednol
  Drug groups > Anti-inflammatory > DG01955  Corticosteroid > DG02068  Glucocorticoid
  Target-based classification of drugs > Nuclear receptors > Estrogen like receptors > 3-Ketosteroid receptor > NR3C1 (GR)

Comment
  ATC code: H02AB14

Cross-references
  CAS: 5251-34-3
  PubChem: 17397681
  LigandBox: D03561
  J-GLOBAL: J8.826I
